Regulon: SdhR regulon
Species: Thauera sp. MZ1T
Database: RegPrecise 3
Biological process: Tricarboxylic acid cycle
Regulator family: GntR/Others
Regulator locus tag: Tmz1t_2551
Regulog: SdhR - Various betaproteobacteria
Regulator type: Transcription factor
Size: 15 genes in 5 operons
Method: comparative genomics reconstruction; positions are relative to the first gene's start codon

Regulated operons:
Operon sdhR-sdhC-sdhD-sdhA-sdhB-COG2938-gltA-odhA-sucB-lpdA
  Site: TCTTATATCTTATATAAGACACAAGA at -68 (score 7.3)
  sdhR (Tmz1t_2551): Transcriptional regulator of TCA cycle, GntR family
  sdhC (Tmz1t_2550): Succinate dehydrogenase cytochrome b-556 subunit
  sdhD (Tmz1t_2549): Succinate dehydrogenase, hydrophobic subunit, cytochrome b556
  sdhA (Tmz1t_2548): Succinate dehydrogenase flavoprotein subunit (EC 1.3.99.1)
  sdhB (Tmz1t_2547): Succinate dehydrogenase iron-sulfur protein (EC 1.3.99.1)
  COG2938 (Tmz1t_2546): succinate dehydrogenase iron-sulfur subunit
  gltA (Tmz1t_2545): Citrate synthase (si) (EC 2.3.3.1)
  odhA (Tmz1t_2544): 2-oxoglutarate dehydrogenase E1 component (EC 1.2.4.2)
  sucB (Tmz1t_2543): Dihydrolipoamide succinyltransferase component (E2) of 2-oxoglutarate dehydrogenase complex (EC 2.3.1.61)
  lpdA (Tmz1t_2542): Dihydrolipoamide dehydrogenase of 2-oxoglutarate dehydrogenase (EC 1.8.1.4)
Operon acnA2/acnD
  Site: TTATATGTCTTTTATAAGACTTGCGG at -339 (score 5.4)
  acnA2/acnD (Tmz1t_2007): Aconitate hydratase (EC 4.2.1.3)
Operon acnB
  Site: CCGCAAGTCTTATAAAAGACATATAA at -94 (score 5.4)
  acnB (Tmz1t_2008): Aconitate hydratase (EC 4.2.1.3)
Operon aceA
  Site: TCTTATGTCTTATATAAGACATATTG at -168 (score 7.3)
  aceA (Tmz1t_1247): Isocitrate lyase (EC 4.1.3.1)
Operon mdh-citE
  Site: TCTTGTGTCTTATATAAGATATAAGA at -201 (score 7.3)
  mdh (Tmz1t_2552): Malate dehydrogenase (EC 1.1.1.37)
  citE (Tmz1t_2553): Citrate lyase beta chain (EC 4.1.3.6)
